An enzyme

Reaction:
(2S,3S)-3-methylphenylalanine + 2-oxoglutarate = (3S)-2-oxo-3-phenylbutanoate + L-glutamate

Reactions in KEGG:
(2S,3S)-3-Methylphenylalanine + 2-Oxoglutarate <=> (3S)-2-Oxo-3-phenylbutanoate + L-Glutamate (R10845)

Substrates:
(2S,3S)-3-methylphenylalanine; 2-oxoglutarate

Products:
(3S)-2-oxo-3-phenylbutanoate; L-glutamate

The enzyme described above: beta-methylphenylalanine transaminase
EC 2.6.1.107
Class: Transferases > Transferring nitrogenous groups > Transaminases
Systematic name: (2S,3S)-3-methylphenylalanine:2-oxoglutarate aminotransferase
Also called: TyrB

Comment:
Requires pyridoxal phosphate. Isolated from the bacterium Streptomyces hygroscopicus NRRL3085. It is involved in the biosynthesis of the glycopeptide antibiotic mannopeptimycin.

History:
EC 2.6.1.107 created 2014

References:
Huang YT et al. In vitro characterization of enzymes involved in the synthesis of nonproteinogenic residue (2S,3S)-beta-methylphenylalanine in glycopeptide antibiotic mannopeptimycin. Chembiochem 10:2480-7 (2009) PMID:19731276
